Organism: Mus musculus
Source: PhosphoSitePlus regulatory sites

Modified sites with a known effect (3):
- Y218 phosphorylation: VEKKLEDyYKIDEKG | domain Sec1 | function: molecular association, regulation | protein binding: STX4 (disrupted) | note: 2-deoxy-glucose uptake in adipocytes | PMID 23937695
- Y219 phosphorylation: EKKLEDYyKIDEKGL | domain Sec1 | function: molecular association, regulation; intracellular localization | process: exocytosis, induced | protein binding: STX4 (disrupted); DOC2B (induced) | note: GLUT4 vesicle exocytosis induced;  Munc18c dissociation from syntaxin 4; 2-deoxy-glucose uptake in adipocytes | PMID 16638745; 18541526; 21444687; 23937695
- Y521 phosphorylation: RQKPRTNyLELDRKN | domain Sec1 | function: molecular association, regulation; intracellular localization | process: exocytosis, induced | protein binding: STX4 (disrupted); VAMP2 (disrupted) | note: GLUT4 vesicle exocytosis induced;  Munc18c dissociation from syntaxin 4; 2-deoxy-glucose uptake in adipocytes | PMID 17916632; 21444687; 21548926; 23937695

Protein: Stxbp3 (syntaxin binding protein 3)
Protein type: Vesicle
UniProt: Q60770
